Pathway figure: Targeted Lipidomic and Transcriptomic Analysis Identifies Dysregulated Renal Ceramide Metabolism in a Mouse Model of Diabetic Kidney Disease
Paper: Targeted Lipidomic and Transcriptomic Analysis Identifies Dysregulated Renal Ceramide Metabolism in a Mouse Model of Diabetic Kidney Disease. Kelli M Sas, et al. J Proteomics Bioinform. 2015 Oct;Suppl 14:002. PMC4712744, F3

Caption: Transcriptomic analysis of kidney cortex from 24 wk old db/db diabetic mice and db/+ control mice for genes involved in ceramide metabolism identified altered expression of genes in ceramide synthesis and downstream sphingosine-1-phosphate signaling. Ingenuity® Pathway Analysis was used to visualize changes in both the canonical ceramide biosynthesis pathway and the sphingosine-1-phosphate signaling pathway. Green = significantly downregulated, pink = significantly upregulated, gray = unchanged.
